A lipid-related gene of Arabidopsis thaliana (LIPID MAPS Proteome Database).

EC Number: 1.3.1.22
Summary: Similar to mammalian steroid-5-alpha-reductase. Involved in the brassinolide biosynthetic pathway.
Biophysicochemical Properties: Kinetic parameters: KM=2.5 uM for testosterone {ECO:0000269 PubMed:9108014}; KM=0.4 uM for progesterone {ECO:0000269 PubMed:9108014}; Vmax=0.2 nmol/min/mg enzyme with testosterone as substrate {ECO:0000269 PubMed:9108014}; Vmax=0.5 nmol/min/mg enzyme with progesterone as substrate {ECO:0000269 PubMed:9108014}; pH dependence: Optimum pH is 6.8. {ECO:0000269 PubMed:9108014};
Catalytic Activity: A 3-oxo-5-alpha-steroid + NADP(+) = a 3-oxo- Delta(4)-steroid + NADPH. {ECO:0000269 PubMed:10398719, ECO:0000269 PubMed:15993049, ECO:0000269 PubMed:9108014}.
Disruption Phenotype: Brassinolide-reversible dark- and light- grown defects; small dark-green dwarf plants with a limited leaves expension due to a reduced number of cells per leaf blade. {ECO:0000269 PubMed:10394910, ECO:0000269 PubMed:11867704, ECO:0000269 PubMed:8602526, ECO:0000269 PubMed:9401120}.
Enzyme Regulation: Inhibited by the 4-azasteroids 4-MA. {ECO:0000269 PubMed:9108014}.
Function: Involved in a reduction step in the biosynthesis of the plant steroid, brassinolide; acts at the second step in brassinolide biosynthesis in the 5alpha-reduction of (24R)- 24- methylcholest-4-en-3-one, which is further modified to form campestanol. Can use progesterone, testosterone, androstenedione and campestenone as substrate. {ECO:0000269 PubMed:10398719, ECO:0000269 PubMed:11867704, ECO:0000269 PubMed:15993049, ECO:0000269 PubMed:8602526, ECO:0000269 PubMed:9108014, ECO:0000269 PubMed:9401120}.
Pathway: Plant hormone biosynthesis; brassinosteroid biosynthesis.
Similarity: Belongs to the steroid 5-alpha reductase family. {ECO:0000305}.
Subcellular Location: Membrane {ECO:0000250}; Multi-pass membrane protein {ECO:0000250}.
KEGG pathways: Biosynthesis of secondary metabolites; Brassinosteroid biosynthesis
Reactome pathways: Androgen biosynthesis
GO function: 3-oxo-5-alpha-steroid 4-dehydrogenase activity (IEA); cholestenone 5-alpha-reductase activity (IEA); progesterone 5-alpha-reductase activity (IDA); sterol 5-alpha reductase activity (IDA)
GO process: brassinosteroid biosynthetic process (IDA); brassinosteroid homeostasis (IEP); oxidation-reduction process (IMP)
GO component: cytoplasm (IEA); integral component of membrane (IEA)
Domains: 3-oxo-5-alpha-steroid 4-dehydrogenase; 3-oxo-5-alpha-steroid 4-dehydrogenase, C-terminal

The entry described above is DET2, probable steroid reductase DET2 (Arabidopsis thaliana).